Smoking‐aggravated oral candidiasis: Nrf2 pathway dampens NLRP3 inflammasome
Smoking‐aggravated oral candidiasis: Nrf2 pathway dampens NLRP3 inflammasome. Marwan Osman, et al. J Cell Mol Med. 2021 Oct;25(19):9473-9475. PMC8500950, F1

Smoking increases oral mucosa susceptibility to Candida albicans infection via the activation of the Nrf2 pathway, which in turn negatively regulates the NLRP3 inflammasome: a proposed model in oral epithelial cells. In response to oxidative stress generated by smoking, Nrf2 is phosphorylated and translocated into the nucleus allowing the activation of the expression/activity of its target antioxidant proteins, including NAD(P)H dehydrogenase quinone‐1 (NQO‐1), haem‐oxygenase‐1 (HO‐1) and superoxide dismutase (SOD). Importantly, although some studies have described the role of ROS and NQO‐1 in regulating the interaction between Nrf2 and NLRP3, the specific molecular mechanism of this antagonistic relationship remains unclear

Candidate Homo sapiens genes, from OCR of the figure and alias matching: NQO1, NLRP3, IL1B
